Organism: Homo sapiens

Regulation collected from pathway and interaction resources:
1. E2F4 (Transcription factor E2F4) regulates transcription of [this gene product] [HTRIdb; PMID 17531812]
2. FOXP3 (Forkhead box protein P3) regulates transcription of [this gene product] [HTRIdb; PMID 20554955]

Intercellular roles and location: intracellular

Target: HIKESHI
Identifier: Q53FT3
Protein name: Protein Hikeshi